# ABCD1
Organism: Homo sapiens
Identifier: P33897
Protein name: ATP-binding cassette sub-family D member 1

Regulation collected from pathway and interaction resources:
Binding partners, no direction known: ABCD1 [HINT, HPRD, Lit-BM-17; PMID 10551832, 34754073, 35676282, 36374178, 36810450]; ABCD2 [HINT, HPRD, Lit-BM-17; PMID 10551832, 24658140]; ABCD3 [BioGRID, HPRD, Lit-BM-17, SPIKE; PMID 10551832, 17145710]; PEX19 [HINT, HPRD, Lit-BM-17; PMID 10777694, 11883941, 20531392]

Intercellular roles and location: intracellular, receptor, transmembrane